Kinase or kinase group: CCDPK
Species: Homo sapiens
Database: Phospho.ELM

Substrates and sites (2):
- PLN (phospholamban): T17 LTRSAIRRASTIEMPQQARQK; PMID 9468536
- SPR (sepiapterin reductase): S213 TDMQQLARETSVDPDMRKGLQ; PMID 11825621
